# 6'-Hydroxy-O-desmethylangolensin
KEGG compound C22560

[Properties]
- Formula: C15H14O5
- Exact mass: 274.0841
- Mol weight: 274.27

[Reactions]
- Dihydrogenistein <=> 6'-Hydroxy-O-desmethylangolensin (R13062)

[Pathways]
- Degradation of flavonoids (map00946)

[Classification]
- Dietary phytochemicals [br08012.html] > Flavonoids

[Cross-references]
- PubChem: 497619919
